Organism: Homo sapiens
Source: miRTarBase
Content: experimentally tested microRNA to target interactions; genes are those of the organism named

Weak evidence from HITS-CLIP, PMID 19536157 (5):
AGPAT4 HMGCR LINC00598 TMT1A TXNDC12

Weak evidence from HITS-CLIP, PMID 21572407 (1):
TSPAN6

Weak evidence from HITS-CLIP, PMID 23313552 (4):
- OR51E2 (olfactory receptor family 51 subfamily E member 2)
- ATP1B3 (ATPase Na+/K+ transporting subunit beta 3)
- RDH10 (retinol dehydrogenase 10)
- CEMIP2 (cell migration inducing hyaluronidase 2)

Weak evidence from HITS-CLIP, PMID 23824327 (13):
CLNK, PAK5, TLN1, MKX, IRAG1, RBMXL1, ARAP2, LAT2, PRRC2B, KCNA4, TMX4, ZSCAN23, MAGT1

Weak evidence from PAR-CLIP, PMID 20371350 (4):
- MOB1A (MOB kinase activator 1A)
- NAV1 (neuron navigator 1)
- THAP2 (THAP domain containing 2)
- ZNF669 (zinc finger protein 669)

Weak evidence from PAR-CLIP, PMID 21572407 (5):
- CCNG1 (cyclin G1)
- FBXO28 (F-box protein 28)
- NDUFS1 (NADH:ubiquinone oxidoreductase core subunit S1)
- SRSF11 (serine and arginine rich splicing factor 11)
- ZBTB10 (zinc finger and BTB domain containing 10)

Weak evidence from PAR-CLIP, PMID 22012620 (7):
ACVR1C, FEZ2, OLAH, PLGRKT, RAF1, SULT1B1, TMEM74B

Weak evidence from PAR-CLIP, PMID 22100165 (2):
- PCP4L1 (Purkinje cell protein 4 like 1)
- SYNJ2BP (synaptojanin 2 binding protein)

Weak evidence from PAR-CLIP, PMID 22291592 (1):
SLC46A1

Weak evidence from PAR-CLIP, PMID 23446348 (3):
NHSL3, PEX5L, UNG

Weak evidence from PAR-CLIP, PMID 23592263 (4):
FEM1B, MORF4L2, NLK, ORMDL1

Weak evidence from PAR-CLIP, PMID 26701625 (1):
- GPR183 (G protein-coupled receptor 183)

Weak evidence from PAR-CLIP, PMID 27292025 (3):
- CASP8 (caspase 8)
- SLC28A1 (solute carrier family 28 member 1)
- ZBTB34 (zinc finger and BTB domain containing 34)

microRNA: hsa-miR-3682-5p
